Relations of Homo sapiens RIPK1 in Comparative Toxicogenomics Database, through Pathway Commons
Gene-to-gene relations here were derived automatically, often by joining two papers through a shared chemical. They need not mean that one gene acts on the other.

RIPK1 changes the state of BID [PMID 14739942, 21362627]; CASP3 [PMID 21362627]; CASP6 [PMID 21362627]; PARP1 [PMID 21362627].
RIPK1 has its expression controlled by NFATC4 [PMID 34474091]; TNF [PMID 29496522].
RIPK1 has its state changed by ABCC1 [PMID 12018890, 15314284, 23052202]; AHCY [PMID 18487201, 24224954]; AMPD2 [PMID 24224954, 25496463]; AQP9 [PMID 15314284, 15336539, 16968895, 19100828, 23563754, 25953102]; CSF3 [PMID 15314284, 22940758]; DDC [PMID 11445284, 24224954]; GH1 [PMID 17311540, 17324600, 24224954]; MTHFR [PMID 7647779, 19646848, 24224954]; PGAM5 [PMID 36273635]; SLC19A3 [PMID 25412314, 26528626]; SLC22A1 [PMID 25106415, 25412314]; SLC22A2 [PMID 19740083, 24001450, 25412314, 32305507]; SLC22A3 [PMID 21697722, 23562376, 25412314]; SLC29A1 [PMID 9396714, 11179696, 21283641, 24224954, 28041785]; SLC29A2 [PMID 9396714, 24224954]; SLC2A1 [PMID 15314284, 17064664]; SLC47A1 [PMID 19172157, 22419765, 24001450, 25412314, 27871888]; SLC47A2 [PMID 22419765, 24001450, 25412314, 27871888]; TNF [PMID 10421793, 11839743, 12692549, 12887920, 15258597, 16282325 and 57 more]; ZFP91 [PMID 34942311].
RIPK1 is affected by 17beta-estradiol [PMID 23373633]; 2,2',4,4'-Tetrabromodiphenyl ether [PMID 27589474, 37357614]; 5,7-dihydroxy-4'-methoxyflavone [PMID 36740148]; 5-fluorouracil [PMID 34151400]; Arsenic Trioxide [PMID 15314284]; Copper [PMID 30911355]; Glyphosate [PMID 31295307]; Melarsoprol [PMID 15314284]; Resveratrol [PMID 23452621, 23557933]; SM-164 [PMID 34942311]; Silver [PMID 24462830]; acrylamide [PMID 32763439]; adenosine [PMID 24224954]; all-trans-retinoic acid [PMID 33167477]; atazanavir sulfate [PMID 32152650]; benzene [PMID 33064461]; benzo[a]pyrene [PMID 22316170, 27901495]; bisphenol A [PMID 31601247]; bortezomib [PMID 20471514]; cadmium atom [PMID 37357614]; caffeine [PMID 35688186]; cannabidiol [PMID 30096889, 31801206]; chelator [PMID 30911355]; chenodeoxycholic acid [PMID 32152650]; copper(II) sulfate [PMID 19549813].
RIPK1 is affected by coumarin [PMID 35688186]; curcumin [PMID 23452621]; cyclosporin A [PMID 32152650]; deoxycholic acid [PMID 32152650]; dioxygen [PMID 23452621]; ethanol [PMID 30853489, 34474091]; fenpyroximate [PMID 33512557]; fingolimod hydrochloride [PMID 25939952]; gallic acid [PMID 30853489]; genistein [PMID 23452621]; glycochenodeoxycholic acid [PMID 32152650]; glycocholic acid [PMID 32152650]; glycodeoxycholic acid [PMID 32152650]; homocysteine [PMID 24224954]; hydralazine [PMID 17183730]; iron dichloride [PMID 35984750]; ivermectin [PMID 32959892]; leflunomide [PMID 28988120]; luteolin 7-O-beta-D-glucoside [PMID 34165247]; metformin [PMID 25412314]; methamidophos [PMID 26688254]; methyl methanesulfonate [PMID 23649840]; nefazodone [PMID 32152650]; nickel atom [PMID 25583101]; o-anisidine [PMID 28089782].
RIPK1 is affected by ochratoxin A [PMID 30763683]; oleic acid [PMID 36273635]; omethoate [PMID 26688254]; osthole [PMID 29319219]; palmitoyl glycerol [PMID 37466199]; paracetamol [PMID 25704631, 33387578]; parathion-methyl [PMID 26688254]; phenylephrine [PMID 31605733]; picoxystrobin [PMID 33512557]; propylparaben [PMID 24481588]; pterostilbene [PMID 34474091]; rotenone [PMID 29955902]; silicon dioxide [PMID 32600046]; simvastatin [PMID 25412314]; sodium sulfite [PMID 23973939]; sunitinib [PMID 31533062]; temozolomide [PMID 31758290]; triclosan [PMID 34681664]; tunicamycin [PMID 29453283]; urethane [PMID 28818685]; valproic acid [PMID 17183730]; vorinostat [PMID 19643600]; xanthohumol [PMID 35229981]; zinc oxide [PMID 32600046].
RIPK1 is in a complex with RIPK3.